GGPS1 (Homo sapiens): relations recorded in Recon X
These relations were computed from reaction records, so a cited paper may support only one of the underlying steps.

GGPS1 catalyses a step that follows the step catalysed by MVD [PMID 6833883, 8626466, 9741684, 10026212, 16684881, 16698791 and 6 more].
GGPS1 controls consumption of 2-trans,6-trans-farnesyl diphosphate(3-) [PMID 16698791, 17477828, 17477829]; geranyl diphosphate(3-) [PMID 16698791, 17477828, 17477829]; isopentenyl diphosphate(3-) [PMID 9741684, 10026212, 16684881, 16698791, 17477828, 17477829 and 1 more]; prenyl diphosphate(3-) [PMID 16698791, 17477828, 17477829].
GGPS1 controls production of 2-trans,6-trans,10-trans-geranylgeranyl diphosphate(3-) [PMID 16698791, 17477828, 17477829]; 2-trans,6-trans-farnesyl diphosphate(3-) [PMID 9741684, 10026212, 16684881, 16698791, 17477828, 17477829]; geranyl diphosphate(3-) [PMID 16698791, 17477828, 17477829].